# Hsd17b10, hydroxysteroid (17-beta) dehydrogenase 10 (Mus musculus)

Lipid-related gene in the LIPID MAPS Proteome Database (LMP001521). Gene ID 15108. UniProt Q99N15.

Synonyms: 17bHSD10; Ads9; ERAB; Hadh2
Map Location: X F3 X
Similarity: Belongs to the short-chain dehydrogenases/reductases (SDR) family.
GO function: 3-hydroxyacyl-CoA dehydrogenase activity (IEA); poly(A) RNA binding (IEA)
GO component: endoplasmic reticulum (IDA); mitochondrial inner membrane (IDA); mitochondrion (IDA)
Domains: Glucose/ribitol dehydrogenase; NAD(P)-binding domain; Short-chain dehydrogenase/reductase SDR; Short-chain dehydrogenase/reductase, conserved site